MNXR205005: reaction in the MetaNetX namespace

Reaction: sulfochenodeoxycholate (MNXM1560471) [side 1] + H(+) (MNXM1) [side 2] + ADP (MNXM40333) [side 2] + phosphate (MNXM9) [side 2] = sulfochenodeoxycholate (MNXM1560471) [side 2] + ATP (MNXM3) [side 2] + H2O (WATER) [side 2]
Mass and charge balanced. Transport between compartments.
Compounds:
- sulfochenodeoxycholate (MNXM1560471; vmhM:HC02220), C24H38O7S, charge -2, SMILES C[C@H](CCC(=O)[O-])[C@H]1CC[C@H]2C3C(O)C[C@@H]4C[C@H](OS(=O)(=O)[O-])CCC4(C)[C@H]3CCC12C
- H(+) (MNXM1; mnx:PROTON), H, charge 1, SMILES [H+]
- ADP (MNXM40333; chebi:456216), C10H12N5O10P2, charge -3, SMILES NC1=NC=NC2=C1N=CN2[C@@H]1O[C@H](COP(=O)([O-])OP(=O)([O-])[O-])[C@@H](O)[C@H]1O
- phosphate (MNXM9; chebi:43474), HO4P, charge -2, SMILES [H]OP(=O)([O-])[O-]
- ATP (MNXM3; chebi:30616), C10H12N5O13P3, charge -4, SMILES NC1=NC=NC2=C1N=CN2[C@@H]1O[C@H](COP(=O)([O-])OP(=O)([O-])OP(=O)([O-])[O-])[C@@H](O)[C@H]1O
- H2O (WATER; mnx:WATER), H2O, charge 0, SMILES [H]O[H]

The same reaction in each source database:
- VMH HC02220te: Water [cytosol] + ATP [cytosol] + sulfochenodeoxycholate [cytosol] => h [cytosol] + ADP [cytosol] + hydrogenphosphate [cytosol] + sulfochenodeoxycholate [extracellular]
